Organism: Homo sapiens

Complexes listed under this subunit:
1. FYCO1 x4, [this subunit] x4 [PDB; PDB:5cx3]
2. CHDH-SQSTM1-MAP1LC3 complex: SQSTM1, CHDH, [this subunit] [CORUM; PMID 25483962]
3. [this subunit] x2 [PDB; PDB:3wan, PDB:5dpr, PDB:8t35, PDB:3eci, PDB:8t4t, PDB:8t2l]

Subunit: MAP1LC3A